gentisate degradation I

Source: MetaCyc pathway diagram

Identifier: PWY-6223

Processes:
1. gentisate + O2 => 3-maleylpyruvate + H+
   catalysed by: SdgD; gentisate 1,2-dioxygenase; NagI; HbzE; XlnE (needs or is activated by Fe2+) (inhibited by Cu2+)
2. 3-maleylpyruvate => 3-fumarylpyruvate
   catalysed by: maleylpyruvate cis-trans isomerase; NagL
3. H2O + 3-fumarylpyruvate => H+ + fumarate + pyruvate
   catalysed by: NaaD; NagK
